Caption: The sphingolipid metabolic pathway.Notes: S1P is generated by the catabolism of ceramide, which is the central molecule of the sphingolipid metabolic pathway. Sphingomyelin is hydrolyzed by sphingomyelinase, yielding phosphorylcholine and ceramide; the latter is further metabolized to form a free fatty acid and sphingosine. Sphingosine can be phosphorylated by sphingosine kinase resulting in S1P. S1P can be dephosphorylated back to sphingosine by S1P phosphatase (or nonspecific lipid phosphatases), or irreversibly cleaved by S1P lyase into phosphoethanolamine and trans-2-hexadecenal.Abbreviation: S1P, sphingosine-1-phosphate.
Paper: S1pping fire: Sphingosine-1-phosphate signaling as an emerging target in inflammatory bowel disease and colitis-associated cancer. Emilie Degagné, et al. Clin Exp Gastroenterol. 2014;7:205-214. PMC4085325, F1
Pathway figure: The sphingolipid metabolic pathway.Notes: S1P is generated by the catabolism of ceramide, which is the central molecule of the sphingolipid metabolic pathway
